Organism: Bacillus subtilis 168
Source: SubtiWiki

Genes in order:
1. sco (BSU_21750): synthesis of cytochrome oxidase protein
2. ypmR (BSU_21740): unknown
3. ypmS (BSU_21730): unknown
4. ypmT (BSU_21720): unknown

Operon: sco to ypmT operon
